L-methionine biosynthesis via salvage pathway in Serratia proteamaculans (strain 568)

Class: Amino-acid biosynthesis

Sub-pathway: S-methyl-5-thio-alpha-D-ribose 1-phosphate from S-methyl-5'-thioadenosine (hydrolase route)
Step 1 of 2: 5'-methylthioadenosine/S-adenosylhomocysteine nucleosidase, gene mtnN (Spro_0787), UniProt A8G9V3, EC 3.2.2.9
  S-adenosyl-L-homocysteine + H2O = S-(5-deoxy-D-ribos-5-yl)-L-homocysteine + adenine [RHEA:17805]
  S-methyl-5'-thioadenosine + H2O = 5-(methylsulfanyl)-D-ribose + adenine [RHEA:13617]
  5'-deoxyadenosine + H2O => 5-deoxy-D-ribose + adenine [RHEA:29859]
  Function: Catalyzes the irreversible cleavage of the glycosidic bond in both 5'-methylthioadenosine (MTA) and S-adenosylhomocysteine (SAH/AdoHcy) to adenine and the corresponding thioribose, 5'-methylthioribose and S-ribosylhomocysteine, respectively. Also cleaves 5'-deoxyadenosine, a toxic by-product of radical S-adenosylmethionine (SAM) enzymes, into 5-deoxyribose and adenine. Thus, is required for in vivo function of the radical SAM enzymes biotin synthase and lipoic acid synthase, that are inhibited by 5'-deoxyadenosine accumulation.
  Evidence for the pathway: by sequence model
Step 2 of 2: Methylthioribose kinase, gene mtnK (Spro_0946), UniProt A8GAB2, EC 2.7.1.100
  5-(methylsulfanyl)-D-ribose + ATP = 5-(methylsulfanyl)-alpha-D-ribose 1-phosphate + ADP + H(+) [RHEA:22312]
  Function: Catalyzes the phosphorylation of methylthioribose into methylthioribose-1-phosphate.
  Evidence for the pathway: by sequence model

Sub-pathway: L-methionine from S-methyl-5-thio-alpha-D-ribose 1-phosphate
Step 1 of 6: Methylthioribose-1-phosphate isomerase, gene mtnA (Spro_0945), UniProt A8GAB1, EC 5.3.1.23
  5-(methylsulfanyl)-alpha-D-ribose 1-phosphate = 5-(methylsulfanyl)-D-ribulose 1-phosphate [RHEA:19989]
  Evidence for the pathway: by sequence model
Step 2 of 6: Methylthioribulose-1-phosphate dehydratase, gene mtnB (Spro_0942), UniProt A8GAA8, EC 4.2.1.109
  5-(methylsulfanyl)-D-ribulose 1-phosphate = 5-methylsulfanyl-2,3-dioxopentyl phosphate + H2O [RHEA:15549]
  Cofactors: Zn(2+)
  Function: Catalyzes the dehydration of methylthioribulose-1-phosphate (MTRu-1-P) into 2,3-diketo-5-methylthiopentyl-1-phosphate (DK-MTP-1-P).
  Evidence for the pathway: by sequence model
Step 3 of 6: Enolase-phosphatase E1, gene mtnC (Spro_0943), UniProt A8GAA9, EC 3.1.3.77
  5-methylsulfanyl-2,3-dioxopentyl phosphate + H2O = 1,2-dihydroxy-5-(methylsulfanyl)pent-1-en-3-one + phosphate [RHEA:21700]
  Cofactors: Mg(2+)
  Function: Bifunctional enzyme that catalyzes the enolization of 2,3-diketo-5-methylthiopentyl-1-phosphate (DK-MTP-1-P) into the intermediate 2-hydroxy-3-keto-5-methylthiopentenyl-1-phosphate (HK-MTPenyl-1-P), which is then dephosphorylated to form the acireductone 1,2-dihydroxy-3-keto-5-methylthiopentene (DHK-MTPene).
  Evidence for the pathway: by sequence model
Step 4 of 6: Enolase-phosphatase E1, gene mtnC (Spro_0943), UniProt A8GAA9, EC 3.1.3.77
  5-methylsulfanyl-2,3-dioxopentyl phosphate + H2O = 1,2-dihydroxy-5-(methylsulfanyl)pent-1-en-3-one + phosphate [RHEA:21700]
  Cofactors: Mg(2+)
  Evidence for the pathway: by sequence model
Step 5 of 6: Acireductone dioxygenase, gene mtnD (Spro_0944), UniProt A8GAB0, EC 1.13.11.54, 1.13.11.53
  1,2-dihydroxy-5-(methylsulfanyl)pent-1-en-3-one + O2 = 3-(methylsulfanyl)propanoate + CO + formate + 2 H(+) [RHEA:14161]
  1,2-dihydroxy-5-(methylsulfanyl)pent-1-en-3-one + O2 = 4-methylsulfanyl-2-oxobutanoate + formate + 2 H(+) [RHEA:24504]
  Cofactors: Fe(2+), Ni(2+)
  Evidence for the pathway: by sequence model
